EC 2.7.1.66: undecaprenol kinase

Reaction catalysed:
- di-trans,octa-cis-undecaprenol + ATP = di-trans,octa-cis-undecaprenyl phosphate + ADP + H(+)
Other names: C55-isoprenoid alcohol kinase; isoprenoid-alcohol kinase
Class: Transferases (EC 2.-.-.-) > Transferring phosphorus-containing groups (EC 2.7.-.-) > Phosphotransferases with an alcohol group as acceptor (EC 2.7.1.-)
Rhea reactions: all-trans-undecaprenol + ATP = all-trans-undecaprenyl phosphate + ADP + H(+) (RHEA:23752); di-trans,octa-cis-undecaprenol + ATP = di-trans,octa-cis-undecaprenyl phosphate + ADP + H(+) (RHEA:28122)

Swiss-Prot proteins (2 in 2 organisms):
- Bacillus subtilis (strain 168): dgkA (P19638)
- Streptococcus mutans serotype c (strain ATCC 700610 / UA159): dgkA (Q05888)
